Glycogenosis, Type VII. Tarui Disease
Source: PathBank, through Pathway Commons. Organism: Homo sapiens.
Genes (15): ALDOA, BPGM, ENO1, G6PC1, GALM, GAPDH, GPI, HK2, PANK1, PFKM, PGAM1, PGAM2, PGK1, PKLR, TPI1
Small molecules (22): 2,3-bisphospho-D-glyceric acid; 2-phospho-D-glyceric acid; 3-phosphoglyceric acid; ADP; ATP; D-glucopyranose; D-glucopyranose 1-phosphate; D-glucopyranose 6-phosphate; Glyceric acid 1,3-biphosphate; NAD(+); NADH; alpha-D-glucose; beta-D-glucose; beta-D-glucose 6-phosphate; dihydroxyacetone phosphate; glyceraldehyde 3-phosphate; keto-D-fructose 1,6-bisphosphate; keto-D-fructose 6-phosphate; phosphate(3-); phosphoenolpyruvic acid; phosphoric acid; pyruvic acid
These relations were computed from reaction records, so a cited paper may support only one of the underlying steps.

Binary relations derived from the pathway's reactions:
ALDOA catalyses a step that precedes the step catalysed by GAPDH [PMID 183598, 2649152, 2793178, 3170585, 3355497, 6696436 and 5 more]; TPI1 [PMID 999838, 2649152, 3355497, 6434534, 6696436, 7717389 and 2 more].
BPGM catalyses a step that precedes the step catalysed by GAPDH [PMID 10714828, 15949708, 17052986]; PANK1, PGAM2; PGAM1 [PMID 254224, 15949708, 17052986, 28245076, 28245077]; PGK1 [PMID 254224, 15949708, 17052986, 18463139, 21045285, 28245076 and 1 more].
ENO1 catalyses a step that precedes the step catalysed by PGAM2 [PMID 1369209, 2543188]; PKLR [PMID 1369209, 1896471, 2040271, 2462567, 3126495, 3208766 and 9 more].
G6PC1 catalyses a step that precedes the step catalysed by GPI, HK2.
GALM catalyses a step that precedes the step catalysed by HK2.
GAPDH catalyses a step that precedes the step catalysed by ALDOA [PMID 2649152, 3170585]; BPGM [PMID 183598, 2793178, 3170585, 4555506, 5687724, 7144574 and 6 more]; TPI1 [PMID 999838, 3170585].
GPI catalyses a step that precedes the step catalysed by G6PC1; PFKM [PMID 819039, 2241164, 4241008, 8530082, 19064002].
HK2 catalyses a step that precedes the step catalysed by G6PC1; GPI [PMID 2241164, 8530082, 19064002].
PANK1 catalyses a step that precedes the step catalysed by BPGM, GAPDH.
PFKM catalyses a step that precedes the step catalysed by ALDOA [PMID 2649152, 2960695, 3355497, 4241008, 6444721, 6451249 and 4 more].
PGAM1 catalyses a step that precedes the step catalysed by BPGM [PMID 254224, 15949708, 17052986, 28245076, 28245077]; PANK1, PGAM2; PGK1 [PMID 254224, 2543188, 15949708, 17052986, 18463139, 28245076 and 1 more].
PGAM2 catalyses a step that precedes the step catalysed by BPGM, PANK1, PGAM1; ENO1 [PMID 1369209, 2462567, 2543188, 2846554, 3208766, 3529090 and 6 more]; PGK1 [PMID 2543188, 18463139].
PGK1 catalyses a step that precedes the step catalysed by BPGM [PMID 254224, 8440681, 15949708, 17052986, 18463139, 21045285 and 2 more]; GAPDH [PMID 3170585, 10714828, 18463139].
PKLR catalyses a step that precedes the step catalysed by ENO1.
TPI1 catalyses a step that precedes the step catalysed by ALDOA [PMID 999838, 2649152]; GAPDH [PMID 999838, 3170585].
Glyceric acid 1,3-biphosphate is consumed under control of BPGM, GAPDH.
Each of ATP, ADP, pyruvic acid is consumed under control of PKLR.
Each of NAD(+), NADH, phosphoric acid is consumed under control of GAPDH.
beta-D-glucose is consumed under control of GALM, HK2.
keto-D-fructose 6-phosphate is consumed under control of GPI, PFKM.
D-glucopyranose 1-phosphate is consumed under control of G6PC1.
dihydroxyacetone phosphate is consumed under control of TPI1.
keto-D-fructose 1,6-bisphosphate is consumed under control of ALDOA.
3-phosphoglyceric acid is consumed under control of BPGM, PANK1, PGAM1, PGAM2, PGK1.
glyceraldehyde 3-phosphate is consumed under control of GAPDH, TPI1.
Each of beta-D-glucose 6-phosphate, D-glucopyranose 6-phosphate is consumed under control of GPI.
2,3-bisphospho-D-glyceric acid is consumed under control of BPGM, PGAM1.
2-phospho-D-glyceric acid is consumed under control of ENO1, PGAM2.
alpha-D-glucose is consumed under control of GALM [PMID 12753898]; HK2 [PMID 1871135, 7150652, 8325892, 8786021, 9493266, 11780755 and 3 more].
D-glucopyranose is consumed under control of HK2 [PMID 2177945, 21177945].
phosphoenolpyruvic acid is consumed under control of ENO1, PKLR.
Glyceric acid 1,3-biphosphate is used to produce 2,3-bisphospho-D-glyceric acid, NAD(+), glyceraldehyde 3-phosphate, phosphoric acid.
Each of ATP, pyruvic acid is used to produce ADP, phosphoenolpyruvic acid.
Each of NAD(+), phosphoric acid is used to produce Glyceric acid 1,3-biphosphate, NADH.
beta-D-glucose is used to produce alpha-D-glucose, beta-D-glucose 6-phosphate.
keto-D-fructose 6-phosphate is used to produce D-glucopyranose 6-phosphate, beta-D-glucose 6-phosphate, keto-D-fructose 1,6-bisphosphate.
D-glucopyranose 1-phosphate is used to produce D-glucopyranose.
dihydroxyacetone phosphate is used to produce glyceraldehyde 3-phosphate.
ADP is used to produce ATP, pyruvic acid.
keto-D-fructose 1,6-bisphosphate is used to produce dihydroxyacetone phosphate, glyceraldehyde 3-phosphate.
NADH is used to produce NAD(+), glyceraldehyde 3-phosphate, phosphoric acid.
3-phosphoglyceric acid is used to produce 2,3-bisphospho-D-glyceric acid, 2-phospho-D-glyceric acid, Glyceric acid 1,3-biphosphate.
glyceraldehyde 3-phosphate is used to produce Glyceric acid 1,3-biphosphate, NADH, dihydroxyacetone phosphate.
Each of beta-D-glucose 6-phosphate, D-glucopyranose 6-phosphate is used to produce keto-D-fructose 6-phosphate.
2,3-bisphospho-D-glyceric acid is used to produce 3-phosphoglyceric acid, Glyceric acid 1,3-biphosphate.
2-phospho-D-glyceric acid is used to produce 3-phosphoglyceric acid, phosphoenolpyruvic acid.
alpha-D-glucose is used to produce D-glucopyranose 6-phosphate, beta-D-glucose.
D-glucopyranose is used to produce D-glucopyranose 6-phosphate.
phosphoenolpyruvic acid is used to produce 2-phospho-D-glyceric acid, ATP, pyruvic acid.
Each of ALDOA, TPI1 controls production of dihydroxyacetone phosphate, glyceraldehyde 3-phosphate.
BPGM controls production of 2,3-bisphospho-D-glyceric acid, 3-phosphoglyceric acid, Glyceric acid 1,3-biphosphate.
ENO1 controls production of 2-phospho-D-glyceric acid, phosphoenolpyruvic acid.
G6PC1 controls production of D-glucopyranose [PMID 8211187, 8407995, 9497333, 10078553, 11297555, 12370122 and 3 more].
GALM controls production of beta-D-glucose [PMID 12753898]; alpha-D-glucose.
GAPDH controls production of Glyceric acid 1,3-biphosphate, NAD(+), NADH, glyceraldehyde 3-phosphate, phosphoric acid.
GPI controls production of D-glucopyranose 6-phosphate, beta-D-glucose 6-phosphate, keto-D-fructose 6-phosphate.
HK2 controls production of beta-D-glucose 6-phosphate; D-glucopyranose 6-phosphate [PMID 2177945, 21177945].
Each of PANK1, PGK1 controls production of Glyceric acid 1,3-biphosphate.
PFKM controls production of keto-D-fructose 1,6-bisphosphate.
PGAM1 controls production of 2,3-bisphospho-D-glyceric acid, 3-phosphoglyceric acid.
PGAM2 controls production of 2-phospho-D-glyceric acid, 3-phosphoglyceric acid.
PKLR controls production of ADP, ATP, phosphoenolpyruvic acid, pyruvic acid.
Glyceric acid 1,3-biphosphate reacts with NADH.
ATP reacts with pyruvic acid.
NAD(+) reacts with glyceraldehyde 3-phosphate, phosphoric acid.
ADP reacts with phosphoenolpyruvic acid.
3-phosphoglyceric acid reacts with phosphate(3-).
glyceraldehyde 3-phosphate reacts with phosphoric acid.